Pathway: trehalose biosynthesis
Organism: Escherichia coli O9:H4 (strain HS)

Class: Glycan biosynthesis

Member: Trehalose-6-phosphate synthase, gene otsA (EcHS_A1993), UniProt A8A1A0, EC 2.4.1.15
  D-glucose 6-phosphate + UDP-alpha-D-glucose = alpha,alpha-trehalose 6-phosphate + UDP + H(+) [RHEA:18889]
  Evidence for the pathway: by similarity
